Organism: Babesia bovis T2Bo
Source: Library of Apicomplexan Metabolic Pathways (LAMP)

Enzymes:
- Choline kinase; EC Number: 2.7.1.32; Gene id: BBOV_IV008310
- Choline kinase; EC Number: 2.7.1.32; Gene id: BBOV_IV008320
- Choline-phosphate cytidylyltransferase; EC Number: 2.7.7.15; Gene id: BBOV_II005220
- Diacylglycerol choline phosphotransferase; EC Number: 2.7.8.2; Gene id: BBOV_IV011360
- Phospholipase A2; EC Number: 3.1.1.4; Gene id: BBOV_III000510
- Phospholipase A2; EC Number: 3.1.1.4; Gene id: BBOV_III009800
- Phospholipase A2; EC Number: 3.1.1.4; Gene id: BBOV_III011780
- Phospholipase A2; EC Number: 3.1.1.4; Gene id: BBOV_IV003440
- Lysohospholipase; EC Number: 3.1.1.5; Gene id: BBOV_IV010560
- Phospholipase C; EC Number: 3.1.4.3; Gene id: BBOV_IV011070
- Glycerophosphodiester phosphodiesterase; EC Number: 3.1.4.46; Gene id: BBOV_IV010120
- SEC14; EC Number: none; Gene id: BBOV_I002030
- SEC14; EC Number: none; Gene id: BBOV_II004340
- SEC14; EC Number: none; Gene id: BBOV_III011520

This is the pathway Phosphatidylcholine metabolism

Phospholipids are crucial components of the cell membrane bilayers. Most of these phospholipids are composed of a diglyceride (diacylglycerol) moiety, a phosphate group and a simple organic molecule such as choline, serine or ethanolamine. The anionic phosphate group and polar groups such as choline forms the hydrophilic head and the fatty acid chains in diacylglycerol forms the hydrophobic tails in the membrane bilayer. A phospholipid with choline as simple organic molecule is phosphatidylcholine and it is also known as lecithin.
The apicomplexan parasites, Plasmodium falciparum and Toxoplasma gondii can de novo synthesise phospholipids such as phosphatidylcholine and phosphatidylethanolamine from choline and ethanolamine respectively [1, 2]. The analysis of the Piroplasma genomes showed that they can also de novo synthesise phosphatidylcholine from choline. They also possess the enzymes which catalyse the metabolism of the phospholipids. In contrast to T. gondii phosphatidylcholine metabolism pathway, Cryptosporidium and Piroplasma species do not possess the abilities to synthesise choline phosphate from O-phosphoethanolamine and betaine from choline. Unlike other apicomplexans incuding Babesia species, Theileria genomes have high copy numbers of choline kinase (8 copies in Theileria parva and 9 copies in Theileria annulata). Over expression of choline kinase in transformed cancer cell lines and the reversible blockage of cell proliferation with choline kinase inhibition [3] may suggest a role for choline kinase in pathogenesis of Theileria infection.
The bisthiozolium drug T16 was shown to selectively inhibit the de novo phosphatidylcholine biosynthesis pathway. It showed antibabesial activity with Babesia divergens and Babesia canis and antimalarial activity with P. falciparum [4]. This suggests that choline biosynthesis is a potential drug target not only for malaria, but also for Piroplasma infections.

Sources and fates of metabolites:
- substrate Choline, from Host
- substrate 1,2-Diacylglycerol, from Phosphatidylethanolamine metabolism
- product sn-glycerol-3P, used in Phosphatidylethanolamine metabolism
